Pathway figure: This figure illustrate the different targeting and repairing mechanisms mediated by the different membrane proteins
Paper: Biomimetic nanocarriers for the therapy and management of intestinal inflammations. Rupam Bera, et al. Int J Pharm X. 2025 Dec;10(NA). PMC12410523, F3
Automatic matches of the figure's words to Homo sapiens gene names (unchecked): CXCR2, CCR2, MUC2, CCL2, CXCL2, ICAM1, VCAM1, CD44, EGF, LTA

Caption: This figure illustrate the different targeting and repairing mechanisms mediated by the different membrane proteins. Macrophage membrane contains Lymphocyte Function-associated Antigen 1 (LFA-1) and Cluster of Differentiation 11b (CD11b) which binds with the Intercellular Adhesion Molecule 1 (ICAM 1) and Vascular Cell Adhesion Molecule 1 (VCAM 1) (A). Neutrophil membrane possesses C-X-C Motif Chemokine Receptor 2 (CXCR2) which binds with the C-X-C Motif Chemokine Ligand 2 (CXCL2) and C—C Motif Chemokine Receptor 2 (CCR2) which binds with C—C Motif Chemokine Ligand 2 (CCL2) (B). Platelet membrane surface protein P-selectin interacts with P-selectin glycoprotein ligand-1 (PSGL-1) at the inflamed site and platelet membrane also upregulates mucin protein (MUC 2) which restores the mucus membrane (C). CD44 present on the stem cell membrane directly interacts with the inflamed site. Stem cells release growth factors like Wnt proteins, epidermal growth factor (EGF) that activate the Wnt/β-Catenin Pathway and mucin protein (MUC-1) that leads to the epithelial regeneration (D). Bacterial membrane contains lipoproteins (LP) & lipoteichoic acid (LTA) which are recognized by toll-like receptor (TLR 2, TLR 6) (E)
